BAIAP2: pathway-derived functional interactions
Reactome functional interaction network. Organism: Homo sapiens.

- BAIAP2 acts on [activation, same complex, shared input] ABI1, BRK1, CYFIP2, NCKAP1, WASF2.
- BAIAP2 is acted on by [catalysis, same reaction] ABL1.
- BAIAP2 is acted on by [catalysis] MAPK1, MAPK3.
- BAIAP2 is acted on by [expression control] EP300.
- BAIAP2 is functionally linked, without direction, to [same complex, same reaction, shared input] RAC1.
- BAIAP2 is functionally linked, without direction, to [same complex, shared input] ACTB, ACTG1, ACTR2, ACTR3, ARPC1A, ARPC1B, ARPC2, ARPC3, ARPC4, ARPC5, CDC42, CYFIP1, ENAH, EPS8, NCKAP1L, WASL.